CLEC4M
Organism: Homo sapiens
Protein name: C-type lectin domain family 4 member M

Receptors in cell-cell communication lists:
1. ICAM3 (Intercellular adhesion molecule 3): listed by ConnectomeDB2025, ICELLNET v2; most lists have ligand and receptor the other way round; Cell adhesion; PMID 11257134
2. ICAM1 (Intercellular adhesion molecule 1): listed by OmniPath ligrecextra